Organism: Vibrio vulnificus (strain YJ016)

Sub-pathway: phosphatidylethanolamine from CDP-diacylglycerol
Step 2 of 2: Phosphatidylserine decarboxylase proenzyme, gene psd (VV3079), UniProt Q7MGZ5, EC 4.1.1.65
  a 1,2-diacyl-sn-glycero-3-phospho-L-serine + H(+) = a 1,2-diacyl-sn-glycero-3-phosphoethanolamine + CO2 [RHEA:20828]
  Cofactors: pyruvate
  Location: Cell membrane; Peripheral membrane protein
  Evidence for the pathway: by sequence model

Pathway: phosphatidylethanolamine biosynthesis (phospholipid metabolism) in Vibrio vulnificus (strain YJ016).
